# PA2206 regulon

Organism: Pseudomonas aeruginosa PAO1
Source: CollecTF

Activated targets (6):
Operon PA2214 to PA2215
  - PA2214, major facilitator superfamily transporter: site TTGCCTGGGGTTA at NC_002516.2:2433623-2433635, Beta-gal reporter assay, DNA-array expression analysis, EMSA, PSSM site search, qRT-PCR [RNA], PMID 23382903
  - PA2215, hypothetical protein
- pvdS (PA2426), extracytoplasmic-function sigma-70 factor: site TTCGCAGCGGCTA at NC_002516.2:2722008-2722020, DNA-array expression analysis, EMSA, PSSM site search, qRT-PCR [RNA], PMID 23382903
- PA4881, hypothetical protein: site TTAAATCGACTTA at NC_002516.2:5477688-5477700, DNA-array expression analysis, EMSA, PSSM site search, qRT-PCR [RNA], PMID 23382903
- ilvH (PA4695), acetolactate synthase small subunit: site TTGCCGAAGCCTA at NC_002516.2:5274195-5274207, DNA-array expression analysis, PSSM site search, qRT-PCR [RNA], PMID 23382903
- trpG (PA0649), anthranilate synthase component II: site TTCCACAGGCATA at NC_002516.2:703355-703367, DNA-array expression analysis, PSSM site search, qRT-PCR [RNA], PMID 23382903

Regulator gene: Q9I1R1, transcriptional regulator
